Caption: Metabolic pathway of T-2 toxin (T-2): (A) HT-2 toxin (HT-2), (B) Neosolaniol (NEO), (C) 4-deacetyl-NEO, (D) 15-deacetyl-NEO, (E) T-2 triol and (F) T-2 tetraol by hydrolysis; (G) 3′-hydroxy-T-2, (H) 3′-hydroxy-HT-2 and (I) 3′-hydroxy-T-2 triol by hydroxylation; (J) Deepoxy 3′-hydroxy-T-2 triol, (K) Deepoxy-3′-hydroxy-HT-2; (L) Deeopoxy-T-2 Tetraol by deepoxiadtion; and (M) T-2-3-glucuronide, (N) HT-2-3-glucuronide, and (O) HT-2-4-glucuronide by conjugation with glucuronic acid. UGTs: Uridine 5′-diphospho-glucuronosyltransferases [].
Paper: Mycotoxins: Biotransformation and Bioavailability Assessment Using Caco-2 Cell Monolayer. Van Nguyen Tran, et al. Toxins (Basel). 2020 Oct;12(10):628. PMC7601793, F5
Pathway figure: Mycotoxins: Biotransformation and Bioavailability Assessment Using Caco-2 Cell Monolayer
